Level of organisation: Cellular
Cell type: eukaryotic cell
Component: process increased circulating total protein level (MP:0005568), object proprotein convertase subtilisin/kexin type 9 (PR:000012440), action increased
Upstream events: Increased, Sterol Regulatory Element Binding Protein 2 (SREBP2) protein expression
Downstream events: Increased, plasma low-density lipoprotein (LDL) cholesterol
Taxa (evidence): mammals (high)
Life stages: All life stages (moderate)
Sex: Unspecific (high)

Name: Increased, protein expression of proprotein convertase subtilisin/kexin type 9 (PCSK9)
Key event 2276, AOP-Wiki

Part of:
- Activation, Pregnane-X receptor, NR1I2 leads to increased plasma low-density lipoprotein (LDL) cholesterol via increased PCSK9 protein expression (AOP 548, as key event)

How it works:
Proprotein convertase subtilisin/kexin type 9 (PCSK9) is primarily expressed in the liver (Seidah et al. 2014). PCSK9 has an important role in lipid uptake regulation. Sterol Regulatory Element Binding Proteins (SREBPs) regulate transcription rates, increasing protein expression of proprotein convertase subtilisin/kexin type 9 (PCSK9; Lambert et al. 2006; Seidah et al. 2014). Proprotein convertase subtilisin/kexin type 9 is also referred to as Neural Apoptosis-Regulated Convertase-1 (NARC-1; Horton et al. 2003; Benjannet et al. 2004). PCSK9 binds to low density lipoprotein receptor (LDLR) on the surface of liver cells, resulting in the degradation of LDLR and decreased uptake of cholesterol (Poirier et al. 2008; Seidah et al. 2014).

How it is measured or detected:
Real time PCR can be used to measure PCSK9 transcript abundance, which is an indirect – and only semi-quantitative indicator of PCSK9 protein abundance. PCSK9 protein can be measured via Western blotting or enzyme immunoassay.

Taxonomic applicability:
Life Stage: All life stages.
Sex: Applies to both males and females.
Taxonomic: Primarily studied in humans and laboratory rodents.

References:
Benjannet, S., Rhainds, D., Essalmani, R., Mayne, J., Wickham, L., Jin, W., Asselin, M.-C., Hemelin, J., Varret, M., Allrd, D., Trillard, M., Abifadel, M., Tebon, T., Attie, A.D., Rader, D.J., Boileau, C., Brissette, L., Chretien, M., Prat, A., and Seidah, N.G. 2004. NARC-1/PCSK9 and its natural mutants: Zymogen cleavage and effects on the low density lipoprotein (LDL) receptor and LDL cholesterol. The Journal of Biological Chemistry. 279(47): 48865–48875.
Horton, J.D., Shah, N.A., Warrington, J.A., Anderson, N.N., Park, S.W., Brown, M.S., and Goldstein, J.L. 2003. Combined analysis of oligonucleotide microarray data from transgenic and knockout mice identifies direct SREBP target genes. Proceedings of the National Academy of Sciences 100(21): 12027–12032.
Lambert, G., Jarnoux, A.-J., Pineau, T., Pape, O., Chetiveaux, M., Laboisse, C., Krempf, M., and Costet, P. 2006. Fasting induces hyperlipidemia in mice overexpressing Proprotein Convertase Subtilisin Kexin Type 9: Lack of modulation of very-low-density lipoprotein hepatic output by the low-density lipoprotein receptor. Endocrinology 147(10): 4985–4995.
Poirier, S., Mayer, G., Benjannet, S., Bergeron, E., Marcinkiewicz, J., Nassoury, N., Mayer, H., Nimpf, J., Prat, A., and Seidah, N.G. 2008. The Proprotein Convertase PCSK9 induces the degradation of Low Density Lipoprotein Receptor (LDLR) and Its closest family members VLDLR and ApoER2. The Journal of Biological Chemistry 283(4): 2363-2372.
Seidah, N.G., Awan, Z., Chretien, M., and Mbikay, M. 2014. PCSK9: A key modulator of cardiovascular health. Circulation Research 114(6): 1022-1036.
NOTE: Italics indicate edits from John Frisch November 2024.